Classical epithelial-mesenchymal transition (EMT) and alternative cell death process-driven blebbishield metastatic-witch (BMW) pathways to cancer metastasis
Classical epithelial-mesenchymal transition (EMT) and alternative cell death process-driven blebbishield metastatic-witch (BMW) pathways to cancer metastasis. Goodwin G. Jinesh, et al. Signal Transduct Target Ther. 2022;7:296. PMC9399134, F1

Classical EMT pathway for metastasis. The metastatic events start with the primary tumor producing exosome-mediated or alternative preconditioning of the metastatic path and niche (indicated by red/orange smoky trail). The metastatic environment is indicated by inset boxes. Altered glycolysis in primary tumor cells or other ECM remodeling triggers TGF-β activation by processing the latency-associate peptide (LAP) to regulate transcription by activation of receptor-regulated Smads-2/3 (R-Smads) through Smad anchor for receptor activation (SARA). Resultant EMT-inducing transcription factors induce a mesenchymal transition from epithelial phenotype while suppressing apoptosis through dysregulated polycomb repressor complex-2 (PRC2). Mesenchymal phenotype is associated with adherens junction (AJ) and tight junction (TJ) disassembly to promote migration (through FAK turnover, lamellipodia, and filopodia) and invasion (through invadopodia and podosomes to cross basement membranes) phenotypes to reach the circulation or through promoting local angiogenesis by VEGF. Inside the blood vessel, neutrophils are attracted by chemotaxis (blue smoky trail), which promotes neutrophil extracellular trap (NET) and necroptosis to facilitate vascular exit. This exposes the circulating tumor cells (CTCs) to a new microenvironment which may or may not promote the reversal of EMT (MET) through the promotion of the epithelial differentiation module (EDM). The extravasated cells use different adhesion cues (claws) to settle and adapt to the new metastatic niche. The reversibility of EMT may support another cycle of EMT and MET

Text mining of the figure suggests these Homo sapiens genes: CD44, VTN, C3, SMAD4, LAP, RHOA
Text mining of the figure suggests these Mus musculus genes: Cd44, Vtn, C3, Loca1, Smad4, Rhoa
